duclauxin biosynthetic gene cluster (FunBGCs FBGC00524)

Organism: Talaromyces stipitatus ATCC 10500
Core enzymes: NR-PKS

Genes, in cluster order
- duxA (TSTA_083230; XP_002478053.1): truncated aldo-keto reductase DuxA
- duxB (TSTA_083240; EED21091.1): FAD-linked oxidoreductase DuxB
- duxC (TSTA_083250; EED21092.1): transcription factor DuxC
- duxD (TSTA_083260; EED21093.1): cytochrome P450 monooxygenase DuxD
- duxE (TSTA_083270; EED21094.1): FAD-dependent monooxygenase DuxE
- duxF (TSTA_083280; EED21095.1): EthD domain-containing protein DuxF
- duxG (TSTA_083290; EED21096.1): short-chain dehydrogenase/reductase DuxG
- duxH (TSTA_083300; EED21098.1): dienelactone hydrolase DuxH
- duxI (TSTA_083310; EED21099.1): polyketide synthase DuxI. EC 2.3.1.94
- duxJ (TSTA_083320; EED21100.1): iron-containing alcohol dehydrogenase DuxJ
- duxK (TSTA_083330; EED21101.1): methyltransferase DuxK
- duxL (TSTA_083340; EED21102.1): cytochrome P450 monooxygenase DuxL
- duxM (TSTA_083350; EED21103.1): cupin domain-containing protein DuxM

References: PMID 29741874, doi:10.1021/jacs.8b03705